Relations of Homo sapiens DST in Comparative Toxicogenomics Database, through Pathway Commons
This database curates links between chemicals and genes. Its gene-to-gene pairs are inferred by rule, often only because both genes are linked to the same chemical, so the cited papers may not show a direct effect.

DST has its expression controlled by INS [PMID 28628672]; NOG [PMID 27188386]; TNF [PMID 30547786].
DST has its state changed by ABCB1 [PMID 25728017, 28903495]; ALAD [PMID 16341691, 19515364, 20510440, 28903495, 30025905, 30081045]; ALDH2 [PMID 28212632, 28903495]; AQP7 [PMID 11972053, 32406909]; AQP9 [PMID 11972053, 19341753, 32406909]; AS3MT [PMID 28537708, 32406909]; BACH1 [PMID 28903495, 36096218]; CTSL [PMID 23968587, 32406909]; GCLM [PMID 25728017, 28903495]; GSTO1 [PMID 16930657, 32406909]; GSTT1 [PMID 25728017, 28903495]; HECTD4 [PMID 28212632, 28903495]; MT2A [PMID 22005883, 28903495]; MYL2 [PMID 28212632, 28903495]; PNP [PMID 12928150, 19248796, 32406909]; SLC11A2 [PMID 25483413, 28903495]; SLC4A7 [PMID 17687451, 28903495]; SLCO1B1 [PMID 16479312, 32406909]; STIM1 [PMID 24953315, 28903495]; TRPC1 [PMID 24953315, 28903495]; VDR [PMID 19515364, 20692022, 23433214, 28903495].
DST is affected by (-)-epigallocatechin 3-gallate [PMID 22079256]; 17beta-estradiol [PMID 19619570]; 2,3,7,8-tetrachlorodibenzodioxine [PMID 19619570, 23152189, 27913140, 33387578]; 2,4,6-tribromophenol [PMID 31675489]; 2,4-dibromophenyl 2,4,6-tribromophenyl ether [PMID 31675489]; 3,3',5,5'-tetrabromobisphenol A [PMID 31675489]; 3,4-dichloroaniline [PMID 24172598]; 3-isobutyl-1-methyl-7H-xanthine [PMID 28628672]; 4,4'-sulfonyldiphenol [PMID 28628672, 31945527]; 4-hydroxynon-2-enal [PMID 12419474]; Arsenic Trioxide [PMID 22521957]; CGP 52608 [PMID 28238834]; Copper [PMID 20971185]; FR900359 [PMID 37730182]; ML-7 [PMID 14691950]; Octicizer [PMID 37027338]; Resveratrol [PMID 23557933]; Y-27632 [PMID 14691950]; acrolein [PMID 32699268, 32845096]; aflatoxin B1 [PMID 19770486, 21641981, 27153756, 30157460]; all-trans-retinoic acid [PMID 15498508, 33167477]; alpha-pinene [PMID 32699268]; arsenite(3-) [PMID 32406909]; benzo[a]pyrene [PMID 19770486, 20064835, 21871943, 22228805, 27901495, 31255691 and 1 more]; benzo[a]pyrene diol epoxide I [PMID 19150397].
DST is affected by bisphenol A [PMID 22576693, 28628672, 31601247, 31675489, 32156529, 33243503]; bisphenol F [PMID 28628672]; bortezomib [PMID 17659339]; cadmium atom [PMID 21120746]; caffeine [PMID 35688186]; cisplatin [PMID 20705681]; clorgyline [PMID 19691856]; copper(II) oxide [PMID 22077320]; copper(II) sulfate [PMID 19549813]; coumarin [PMID 35688186]; crocidolite asbestos [PMID 25351596]; cyclosporin A [PMID 25562108, 27989131]; decabromodiphenyl ether [PMID 31675489]; dexamethasone [PMID 28628672]; dibenzo[a,l]pyrene [PMID 31255691]; dioxygen [PMID 24205000, 24236059]; dipotassium bis[mu-tartrato(4-)]diantimonate(2-) trihydrate [PMID 28713220]; dorsomorphin [PMID 27188386]; ethanol [PMID 23378141]; folic acid [PMID 21867686, 23378141, 25629700]; formaldehyde [PMID 20655997, 23649840]; fulvestrant [PMID 16202921, 31601247]; gallic acid [PMID 34408198]; geldanamycin [PMID 26705709]; hexadecanoic acid [PMID 30547786].
DST is affected by indometacin [PMID 16984733, 28628672]; irinotecan [PMID 18927307]; ivermectin [PMID 32959892]; lead(0) [PMID 28903495]; melphalan [PMID 22363485]; methylmercury chloride [PMID 28001369]; nickel atom [PMID 25583101]; oleic acid [PMID 30547786]; ozone [PMID 32699268, 32845096]; paclitaxel [PMID 20705681]; panobinostat [PMID 26272509, 27188386]; paracetamol [PMID 21420995, 33387578]; phenylmercury acetate [PMID 27188386]; potassium chromate [PMID 22079256]; potassium dichromate [PMID 23718831]; progesterone [PMID 18070364, 20631399]; quercetin [PMID 35688186]; ribonucleotide; selenomethionine [PMID 17222674]; silicon dioxide [PMID 25895662]; tamibarotene [PMID 15498508]; tamoxifen [PMID 16202921]; tert-butyl hydroperoxide [PMID 12419474]; thimerosal [PMID 27188386]; titanium dioxide [PMID 19695317, 29264374].
DST is affected by torcetrapib [PMID 23228038]; trichostatin A [PMID 24935251, 26272509, 27188386]; valproic acid [PMID 23179753, 24383497, 25979313, 26272509, 27188386, 29154799 and 1 more]; volatile organic compound [PMID 32699268]; vorinostat [PMID 27188386].
DST is in a complex with G3BP1; RORA.